Chlorophyll biosynthesis in Mesostigma viride (Green alga)

Class: Porphyrin-containing compound metabolism

Member: Magnesium-chelatase subunit ChlI, gene chlI, UniProt Q9MUT3, EC 6.6.1.1
  protoporphyrin IX + Mg(2+) + ATP + H2O = Mg-protoporphyrin IX + ADP + phosphate + 3 H(+) [RHEA:13961]
  Regulation: Redox regulation; active in reducing conditions, inactive in oxidizing conditions. Thioredoxins f and m mediate the reversible reductive activation of oxidized CHLI (By similarity).
  Location: Plastid, chloroplast
